Other reactions (pathway) (part 4 of 11)

ModelSEED model template for archaea, version 6. Each reaction is followed by the functional roles that bring it into a model.

5-phosphoarabinose pyrophosphate <=> H+ + PRPP (rxn10693; gapfilling)
2 NADPH + 3 H+ + D-methylmalonyl-CoA + Arachidic acid => H2O + 2 NADP + CoA + CO2 + methyl behenic acid (rxn10705; gapfilling)
ATP + CoA + Arachidic acid => PPi + AMP + H+ + arachidyl coenzyme A (rxn10706; gapfilling)
Undecaprenyl diphospho N-acetyl-glucosamine + dTDP-rhamnose <=> dTDP + rhamanosyl-N-acetylglucosamyl-undecaprenyl diphosphate (rxn10707; gapfilling)
ATP + CoA + phenol palmitic acid => PPi + AMP + phenol palmitic coenzyme A (rxn10709; gapfilling)
2 NADPH + 3 H+ + D-methylmalonyl-CoA + methyl arachidic acid => H2O + 2 NADP + CoA + CO2 + di-methyl behenic acid (rxn10722; gapfilling)
10 NADPH + 14 H+ + 2 Malonyl-CoA + 2 D-methylmalonyl-CoA + eicosanoyl-ACP => 5 H2O + 10 NADP + 4 CoA + 2 CO2 + phthiocerol precursor bound ACP (rxn10723; gapfilling)
NADPH + O2 + H+ + UDP-MurNAc => H2O + NADP + UDP-N-glycolylmuramate (rxn10761; gapfilling)
ATP + CoA + Formate => PPi + AMP + Formyl-CoA (rxn10804; gapfilling)
NAD + mycothiol conjugated methanol <=> NADH + H+ + mycothiol conjugated aldehyde (rxn10805; gapfilling)
H2O + bimane conjugated mycothiol (mtb) <=> acetyl-cystine-bimane + 1D-myo-inositol 2-deoxy-D-glucopyranoside (rxn10809; gapfilling)
Maltoheptaose <=> maltooligosyltrehalose (rxn10815; gapfilling)
2 O2 + phthiocol (reduced) => 3 H+ + 2 O2- + phthiocol (oxidized) (rxn10843; gapfilling)
2 NADH + 3 H+ + 1-4-Dihydroxy-2-naphthoate <=> 2 H2O + 2 NAD + Menadione (rxn10844; gapfilling)
S-Adenosyl-L-methionine + 2-Demethylmenaquinone6 <=> S-Adenosyl-homocysteine + H+ + Menaquinone6 (rxn10845; gapfilling)
NAD + phthiocol (reduced) <=> NADH + 2 H+ + phthiocol (oxidized) (rxn10847; gapfilling)
2 NADPH + 3 H+ + 1-4-Dihydroxy-2-naphthoate <=> 2 H2O + 2 NADP + Menadione (rxn10848; gapfilling)
NADP + phthiocol (reduced) <=> NADPH + 2 H+ + phthiocol (oxidized) (rxn10850; gapfilling)
H2O + Lactose-6-phosphate <=> D-Glucose + 6-Phospho-D-galactose (rxn10852; gapfilling)
H2O + NADP + Octopine <=> NADPH + Pyruvate + L-Arginine + H+ (rxn10869; gapfilling)
ATP + Spectinomycin => PPi + H+ + 3''-Adenylylspectinomycin (rxn10886; gapfilling)
2 H2O + UDP-N-acetylglucosamine => Phosphate + 2 H+ + UMP + N-Acetyl-D-glucosamine (rxn10887; gapfilling)
UTP + D-Glucosamine1-phosphate => PPi + UDP-glucosamine (rxn10996; gapfilling)
H2O + Cystathionine <=> NH3 + 2-Oxobutyrate + Cysteine (rxn11079; gapfilling)
H+ + L-Malate => CO2 + L-Lactate (rxn11132; gapfilling)
H2O + H+ + Methacrylyl-CoA <=> 3-Hydroxyisobutyryl-CoA (rxn11152; gapfilling)
L-Arabinose <=> beta-L-Arabinose (rxn11289; gapfilling)
Maltose <=> beta-Maltose (rxn11291; gapfilling)
H2O + Xylobiose <=> 2 Xylose (rxn11293; gapfilling)
GDP-mannose + DMAPP <=> GDP + M_Polyprenyl_mannose (rxn11358; gapfilling)
H2O + M_Crotonyl_Coa <=> M_3_Hydroxybutyryl_CoA (rxn11380; gapfilling)
H2O + cDPG <=> DPG (rxn11411; gapfilling)
H2O + Dolichyl phosphate D-mannose <=> D-Mannose + Dolichyl phosphate (rxn11553; conditional)
NAD + D-Apiitol <=> NADH + H+ + D-Apiose (rxn11570; conditional)
UDP-glucose + Gibberellin 1 <=> UDP + 2 H+ + Gibberellin 2-O-beta-D-glucoside (rxn11572; gapfilling)
GDP-mannose + Glucomannan <=> GDP + Glucomannan longer by one mannose unit (rxn11575; conditional)
H2O + Aryl dialkyl phosphate <=> H+ + Phenol + Dialkyl phosphate (rxn11584; conditional)
H+ + Benzylpenicilloic acid <=> H2O + Penicillin G (rxn11599; conditional)
NAD + Vomifoliol <=> NADH + H+ + Dehydrovomifoliol (rxn11605; conditional)
S-Adenosyl-L-methionine + N-Benzoyl-4-hydroxyanthranilate <=> S-Adenosyl-homocysteine + H+ + N-Benzoyl-4-methoxyanthranilate (rxn11606; gapfilling)
H2O2 + 1,2-Bis(3,4-dimethoxyphenyl)propane-1,3-diol <=> H2O + Veratraldehyde + 1-(3,4-Dimethoxyphenyl)ethane-1,2-diol (rxn11608; conditional)
NADPH + O2 + H+ + 5-Cholestene => H2O + NADP + 5,6alpha-Epoxy-5alpha-cholestane (rxn11621; conditional)
H+ + Aquacobalamin + 2-Hydroxypropylphosphonate <=> H2O + Phosphonoacetaldehyde + Methylcobalamin (rxn11649; gapfilling)
NAD + 4-(Phosphonooxy)-threonine => NADH + CO2 + 3-Amino-2-oxopropyl phosphate (rxn11663; conditional)
  requires: 4-hydroxythreonine-4-phosphate dehydrogenase (EC 1.1.1.262)
NADPH + O2 + 2 H+ + N-Hydroxy-L-tyrosine => 2 H2O + NADP + CO2 + (Z)-4-Hydroxyphenylacetaldehyde-oxime (rxn11673; conditional)
3 O2 + 6-(2-Amino-2-carboxyethyl)-7,8-dioxo-1,2,3,4,7,8-hexahydroquinoline- 2,4-dicarboxylate => 2 H2O + 2 H2O2 + H+ + Pyrroloquinoline-quinone (rxn11680; conditional)
NADP + 1,5-Anhydro-D-mannitol <=> NADPH + H+ + 1,5-Anhydro-D-fructose (rxn11728; conditional)
D-Allothreonine <=> Glycine + Acetaldehyde (rxn11730; conditional)
NAD + 2-Hydroxyglutarate <=> NADH + 2-Oxoglutarate + H+ (rxn11732; conditional)
NADPH + O2 + H+ + Marmesin => 2 H2O + NADP + Acetone + Ficusin (rxn11741; conditional)
2 NADP + Tetrahydrobiopterin <=> 2 NADPH + 2 H+ + 6-Pyruvoyltetrahydropterin (rxn11742; conditional)
H2O + 2 O2 + Choline => 2 H2O2 + H+ + BET (rxn11744; conditional)
S-Adenosyl-L-methionine + Mercaptopurine <=> S-Adenosyl-homocysteine + H+ + 6-Methylmercaptopurine (rxn11764; gapfilling)
Ribose <=> beta-D-Ribofuranose (rxn11775; conditional)
UDP-glucose + N6-Alkylaminopurine <=> UDP + N6-Alkylaminopurine-9-beta-D-glucoside (rxn11880; conditional)
2 (R)-3-Hydroxybutanoyl-CoA + ((R)-3-Hydroxybutanoyl)(n-2) => 2 CoA + Poly-beta-hydroxybutyrate (rxn11920; gapfilling)
H2O + Glycerol 1,2-cyclic phosphate <=> DL-Glyceryl 1-phosphate (rxn11961; conditional)
O2 + 4-Coumarate => H2O + Caffeoquinone (rxn11971; conditional)
UDP + beta-L-Arabinose 1-phosphate => Phosphate + UDP-L-arabinose (rxn11974; gapfilling)
H+ + 3-Carbamoyl-2-phenylpropionaldehyde => CO2 + NH3 + Atropaldehyde (rxn12036; gapfilling)
Geranyldiphosphate => PPi + H+ + Car-3-ene (rxn12057; gapfilling)
2 S-Adenosyl-L-methionine + XAN <=> 2 S-Adenosyl-homocysteine + 2 H+ + Theophylline (rxn12060; gapfilling)
S-Adenosyl-L-methionine + Anhalonidine <=> S-Adenosyl-homocysteine + H+ + Anhalonine (rxn12092; conditional)
NADPH + gamma-Coniceine <=> NADP + Coniine (rxn12153; conditional)
O2 + Arachidonate => H2O + LTA4 (rxn12169; conditional)
H2O + (+)-Bornyl-diphosphate => PPi + H+ + d-Borneol (rxn12170; conditional)
UDP-glucose + Sinapate <=> UDP + 4-O-beta-D-Glucosyl-sinapate (rxn12174; conditional)
UDP-glucose + H+ + 4-Coumarate <=> UDP + p-Coumaroyl-D-glucose (rxn12175; conditional)
NAD + D-Gulitol <=> NADH + H+ + L-Fructose (rxn12177; conditional)
S-Adenosyl-L-methionine + N-Methylserotonin <=> S-Adenosyl-homocysteine + H+ + Bufotenin (rxn12178; conditional)
S-Adenosyl-L-methionine + 5-Hydroxyxanthotoxin <=> S-Adenosyl-homocysteine + H+ + Isopimpinellin (rxn12179; conditional)
2-Isopropylmalate <=> 3-Isopropylmalate (rxn12193; gapfilling)
2 O2 + 2 H+ + CoproporphyrinogenIII => 2 CO2 + 2 H2O2 + ProtoporphyrinogenIX (rxn12220; gapfilling)
O2 + 2 2-Octaprenylphenol => 2 2-Octaprenyl-6-hydroxyphenol (rxn12225; gapfilling)
ATP + CoA + Dihydrocaffeic acid => PPi + AMP + 3,4-dihydroxyphenylpropionyl-coa (rxn12227; gapfilling)
H2O + propane nitrile <=> propane amide (rxn12231; gapfilling)
NADH + O2 + H+ + Octane => H2O + NAD + 1-Octanol (rxn12233; gapfilling)
H2O + 4-hydroxybenzylacetate <=> Acetate + H+ + 4-Hydroxy-benzylalcohol (rxn12238; gapfilling)
H2O + H+ + 4-Coumaroyl-CoA <=> 4-hydroxyphenyl-beta-hydroxypropionyl-coa (rxn12247; gapfilling)
ATP + CoA + Glutarate => PPi + AMP + Glutaryl-CoA (rxn12263; gapfilling)
NAD + 3-Hydroxystearoyl-CoA <=> NADH + H+ + 3-Oxostearoyl-CoA (rxn12277; gapfilling)
0.5 O2 + 2-Nitropropane => H+ + Nitrite + Acetone (rxn12295; gapfilling)
H2O + ethylsalicylate <=> H+ + Ethanol + SALC (rxn12297; gapfilling)
NAD + Saligenin <=> NADH + H+ + Salicylaldehyde (rxn12298; gapfilling)
H2O + ATP + CO2 + AIR => ADP + Phosphate + 2 H+ + 5-phosphoribosyl-5-carboxyaminoimidazole (rxn12362; gapfilling)
NAD + Coniferol <=> NADH + H+ + Ferulaldehyde (rxn12675; gapfilling)
H2O + 4-Coumaroyl-CoA <=> Acetyl-CoA + p-Hydroxybenzaldehyde (rxn12676; gapfilling)
H+ + cis,cis-Muconate <=> mucolactone (rxn12678; gapfilling)
2 GSH + S-sulfocysteine <=> Sulfite + L-Cysteine + Oxidized glutathione (rxn12682; gapfilling)
0.5 O2 + Niacin => 6-Hydroxynicotinate (rxn12747; gapfilling)
C10:0-Medium-chain length Polyhydroxyalkanoate. + C12:0-Medium-chain length Polyhydroxyalkanoate. + C6:0-Medium-chain length Polyhydroxyalkanoate + C8:0-Medium-chain length Polyhydroxyalkanoate. <=> Medium-chain length Polyhydroxyalkanoate (Total) (rxn12766; gapfilling)
PPi + H+ + AICAR <=> PRPP + C04051 (rxn12778; gapfilling)
3 H2O + 3 NADP + MTTL <=> 3 NADPH + 4 H+ + methanesulfonate (rxn12780; gapfilling)
H2O + NAD + m-Tolualdehyde <=> NADH + 2 H+ + m-toluate (rxn12781; gapfilling)
H2O + NAD + p-Tolualdehyde <=> NADH + 2 H+ + Toluate (rxn12782; gapfilling)
NADPH + O2 + 2 H+ + Episterol => 2 H2O + NADP + 5,7,24(28)-Ergostatrienol (rxn12918; gapfilling)
H2O + 1-Phosphatidyl-1D-myo-inositol 3,5-bisphosphate => Phosphate + H+ + 1-Phosphatidyl-1D-myo-inositol 3-phosphate (rxn12947; gapfilling)
UDP-glucose + 1,3-beta-D-Glucan(n-1) <=> UDP + 1,3-beta-Glucan (rxn12948; gapfilling)
NAD + 2-Isopropylmalate => NADH + CO2 + 4MOP (rxn13022; gapfilling)
S-Adenosyl-L-methionine + Putrescine => CO2 + 5-Methylthioadenosine + Spermidine (rxn13085; gapfilling)
H2O + D-Glucosamine1-phosphate <=> NH3 + D-fructose-6-phosphate (rxn13141; gapfilling)
NADPH + O2 + H+ + L-Kynurenine => H2O + NADP + 3-Hydroxykynurenine (rxn13171; gapfilling)
0.5 O2 + 3-Hexaprenyl-4-hydroxybenzoate => 3-Hexaprenyl-4,5-dihydroxybenzoate (rxn13204; gapfilling)
S-Adenosyl-L-methionine + trans-Aconitate <=> S-Adenosyl-homocysteine + E-3-carboxyl-2-pentenedioate 5-methyl ester (rxn13218; gapfilling)
3 NADH + 3 O2 + 2 H+ + Lanosterol => 4 H2O + 3 NAD + Formate + 4,4-dimethylcholesta-8,14,24-trienol (rxn13341; gapfilling)
NADP + Precorrin 2 <=> NADPH + 2 H+ + Sirohydrochlorin (rxn13395; gapfilling)
2 H2O + UTP => 2 Phosphate + 3 H+ + UMP (rxn13414; gapfilling)
H2O + H+ + Tiglyl-CoA <=> 3-Hydroxy-2-methyl-butyryl-CoA (rxn13450; gapfilling)
GDP-mannose + DMAPP <=> GDP + Polyprenyl-mannose (rxn13530; gapfilling)
NAD + Isovaleryl-CoA <=> NADH + H+ + Dimethylacryloyl-CoA (rxn13659; gapfilling)
2 NADH + O2 + 2 H+ => 2 H2O + 2 NAD (rxn13771; gapfilling)
Isopentenyl phosphate <=> DMAP (rxn13773; gapfilling)
NADH + O2 + H+ + phenazine-1-carboxylic acid => H2O + NAD + CO2 + 1-hydroxyphenazine (rxn13787; gapfilling)
H2O + 2-amino-2-deoxyisochorismic acid <=> Pyruvate + H+ + trans-2,3-dihydro-3-hydroxyanthranilic acid (rxn13823; gapfilling)
S-Adenosyl-L-methionine + 3-oxododecanoyl-acp => H+ + 5-Methylthioadenosine + ACP + N-(3-oxo-dodecanoyl)-L-homoserine lactone (rxn13855; gapfilling)
S-Adenosyl-L-methionine + Butyryl-ACP => H+ + 5-Methylthioadenosine + N-Butyryl-L-homoserine lactone + ACP (rxn13860; conditional)
CoA + (R)-3-Hydroxydecanoyl-[acyl-carrier protein] <=> (S)-Hydroxydecanoyl-CoA + ACP (rxn13902; gapfilling)
NADPH + H+ + trans,trans-2,3,4,5-tetradehydroacyl-CoA (C8) <=> NADP + Trans-2,3-didehydroacyl-CoA (C8) (rxn13909; gapfilling)
UDP-N-acetyl-D-mannosamine (2NAc3N) acid <=> UDP-N-acetyl-D-mannosamine (2NAc(CH3C=NH)) acid (rxn13926; gapfilling)
2 Melitose <=> Sucrose + 3F-alpha-D-Galactosylraffinose (rxn13958; conditional)
H2O + S-Alkyl-thiohydroximate <=> NH3 + Pyruvate + Thiohydroximate (rxn13991; gapfilling)
Isopentenyldiphosphate + Solanesyl diphosphate => PPi + H+ + all trans Decaprenyl diphosphate (rxn14012; conditional)
NADPH + O2 + H+ + 2 Flaviolin => 2 H2O + NADP + 3,3'-Biflaviolin (rxn14013; conditional)
Isopentenyldiphosphate + trans,trans,cis-Geranylgeranyl diphosphate + H+ => PPi + ditrans,dicis-Pentaprenyl diphosphate (rxn14061; conditional)
  requires: Undecaprenyl diphosphate synthase (EC 2.5.1.31)
UDP-glucose + Sarsasapogenin <=> UDP + Asparagoside A (rxn14076; gapfilling)
NADPH + O2 + H+ + 2 Flaviolin => 2 H2O + NADP + 3,8'-Biflaviolin (rxn14083; conditional)
NADP + 7alpha,12alpha-Dihydroxy-5beta-cholestan-3-one <=> NADPH + H+ + 4-Cholesten-7alpha,12alpha-diol-3-one (rxn14092; gapfilling)
NADPH + H+ + Dihydrogeranylgeranyl diphosphate <=> NADP + Tetrahydrogeranylgeranyl diphosphate (rxn14094; conditional)
NAD + Aromatic primary alcohol <=> NADH + H+ + Aromatic aldehyde (rxn14095; gapfilling)
2 H2O + Geranylgeranyl diphosphate => PPi + H+ + Sclareol (rxn14096; conditional)
NADPH + H+ + Cinchoninone <=> NADP + Cinchonine (rxn14101; gapfilling)
NH3 + beta-Alanine <=> 2 H2O + 3-Aminopropiononitrile (rxn14106; gapfilling)
NADPH + O2 + H+ + 3-Indoleacetaldoxime => H2O + NADP + IAOx N-oxide (rxn14107; gapfilling)
2-Alkylmalic acid <=> 3-Alkylmalic acid (rxn14137; conditional)
O2 + 8'-apo-beta-Carotenol => 14'-apo-beta-Carotenal + 7-Hydroxy-6-methylhepta-3,5-dienal (rxn14139; conditional)
2 Melitose <=> Sucrose + Lychnose (rxn14145; gapfilling)
NADP + D-Threitol <=> NADPH + H+ + D-Erythrulose (rxn14150; conditional)
NADPH + H+ + Quinidinone <=> NADP + Quinidine (rxn14213; gapfilling)
ATP + 2-Deoxy-D-ribosyl-base => ADP + Deoxynucleoside 5'-phosphate (rxn14218; gapfilling)
O2 + L-Dopa => 4,5-seco-Dopa (rxn14235; gapfilling)
DMAPP + Naringenin => PPi + H+ + Flavaprenin (rxn14264; conditional)
NAD + Menth-8-en-2-ol <=> NADH + H+ + Menth-8-en-2-one (rxn14267; conditional)
2 NADPH + O2 + 2 H+ + 2-Nitrophenol => H2O + 2 NADP + Nitrite + Catechol (rxn14269; conditional)
NADP + Aromatic primary alcohol <=> NADPH + H+ + Aromatic aldehyde (rxn14280; gapfilling)
O2 + 2 L-Dopa => 2 NH3 + 2 3-(3,4-Dihydroxyphenyl)pyruvate (rxn14282; conditional)
PPi + 2,4-Dioxotetrahydropyrimidine D-ribonucleotide <=> PRPP + Hydrouracil (rxn14288; gapfilling)
Pseudotropine + Acyl-CoA => CoA + H+ + O-Acylpseudotropine (rxn14300; conditional)
NADPH + H+ + Quinidinone <=> NADP + Quinine (rxn14336; gapfilling)
H2O + N-Acetylmuramoyl-Ala <=> L-Alanine + N-Acetylmuramate (rxn14346; gapfilling)
NAD + Menth-8-ene-1,2-diol <=> NADH + H+ + 1-Hydroxymenth-8-en-2-one (rxn14363; conditional)
NADP + 5beta-Pregnane-11beta,21-diol-3,20-dione <=> NADPH + H+ + Corticosterone (rxn14379; conditional)
UDP-N-acetylglucosamine + Protein asparagine <=> UDP + 4-N-(N-Acetyl-D-glucosaminyl)-protein (rxn14380; conditional)
NAD + Melilotate <=> NADH + H+ + 2-Coumarate (rxn14383; gapfilling)
H2O + 7-Isopropyl-4-methyloxepan-2-one <=> 6-Hydroxy-3,7-dimethyloctanoate (rxn14397; conditional)
NADPH + H+ + Cinchoninone <=> NADP + Cinchonidine (rxn14398; gapfilling)
H2O + N-Acyl-L-homoserine lactone <=> N-Acyl-L-homoserine (rxn14399; conditional)
NADP + (R)-2,3-Dihydroxy-3-methylbutanoate <=> NADPH + H+ + (S)-2-Acetolactate (rxn15466; conditional)
  requires: Ketol-acid reductoisomerase (EC 1.1.1.86) OR Ketol-acid reductoisomerase (NAD(P)(+)) (EC 1.1.1.383)
H2O + 2-O-(alpha-D-Glucopyranosyl)-3-phospho-D-glycerate => Phosphate + 2-O-(alpha-D-Glucopyranosyl)-D-glycerate (rxn16507; conditional)
  requires: glucosyl-3-phosphoglycerate phosphatase (EC 3.1.3.85)
4-5-dihydroxy-2-3-pentanedione => (2R,4S)-2-methyl-2,4-dihydroxydihydrofuran-3-one (rxn20806; gapfilling)
1,4-Dihydroxy-6-naphthoate + UNKNOWN => Cyclic de-hypoxanthine futalosine (rxn20984; conditional)
  requires: 1,4-dihydroxy-6-naphtoate synthase
H+ + archaetidylserine => CO2 + archaetidylethanolamine (rxn21234; conditional)
  requires: Archaetidylserine decarboxylase
6 H2O + O2 + 4 Manganese(3+) <=> 12 H+ + 4 Manganese(IV) oxide (rxn22016; conditional)
  requires: Spore coat protein CotA
O2 + 4 Mn2+ + 4 H+ <=> 2 H2O + 4 Manganese(3+) (rxn22017; conditional)
  requires: Spore coat protein CotA
H2O + N-Formyl-4-amino-5-aminomethyl-2-methylpyrimidine => Formate + H+ + 4-Amino-5-aminomethyl-2-methylpyrimidine (rxn23044; conditional)
  requires: Amidohydrolase YlmB, involved in salvage of thiamin pyrimidine moiety OR YlmB
H+ + 7(1)-Hydroxychlorophyll a + 2 Reducedferredoxin <=> H2O + Chlorophyll a + 2 Oxidizedferredoxin (rxn24373; conditional)
  requires: 7-hydroxymethyl chlorophyll a reductase (EC 1.17.7.2)
Phosphate + AMP + 2 H+ <=> Adenine + Ribose 1,5-bisphosphate (rxn25163; conditional)
  requires: AMP phosphorylase (EC 2.4.2.57)
H2O + Mesaconyl-CoA <=> (2R,3S)-beta-methylmalyl-CoA + H+ (rxn25270; conditional)
  requires: 2-methylfumaryl-CoA hydratase (EC 4.2.1.148)
Phosphate + Maltotetraose <=> Glucose-1-phosphate + Amylotriose (rxn26127; conditional)
  requires: Glycogen phosphorylase (EC 2.4.1.1) AND Maltodextrin phosphorylase (EC 2.4.1.1)
alpha-L-fucopyranose <=> beta-L-fucopyranose (rxn26305; conditional)
  requires: L-fucose mutarotase (EC 5.1.3.29)
alpha-L-Rhamnose <=> beta-L-Rhamnose (rxn26307; conditional)
  requires: L-rhamnose mutarotase (EC 5.1.3.32)
ATP + 4-5-dihydroxy-2-3-pentanedione => ADP + H+ + 4-hydroxy-2,3-pentanedione-5-phosphate (rxn26350; conditional)
  requires: Autoinducer 2 (AI-2) kinase LsrK (EC 2.7.1.-)
S-Adenosyl-L-methionine + TeO2 => S-Adenosyl-homocysteine + methylated tellurite (rxn26439; conditional)
  requires: Tellurite methyltransferase (EC 2.1.1.265)
S-Adenosyl-L-methionine + H+ + PRPn <=> L-Methionine + Methane + 5'-Deoxyadenosine + 5-phospho-alpha-D-ribosyl 1,2-cyclic phosphate (rxn26459; conditional)
  requires: Alpha-D-ribose 1-methylphosphonate 5-phosphate C-P lyase (EC 4.7.1.1)
UDP-2-acetamido-2,6-dideoxy-beta-L-talose <=> UDP-N-acetyl-beta-L-fucosamine (rxn40418; conditional)
  requires: UDP-N-acetyl-L-fucosamine synthase (EC 5.1.3.28)
40 H2O + 40 ATP + N2 + 12 Reducedferredoxin => 40 ADP + 40 Phosphate + 2 NH3 + 26 H+ + 3 H2 + 12 Oxidizedferredoxin (rxn41598; conditional)
  requires: Nitrogenase (vanadium-iron) alpha chain (EC 1.18.6.1) AND Nitrogenase (vanadium-iron) beta chain (EC 1.18.6.1) AND Nitrogenase (vanadium-iron) delta chain (EC 1.18.6.1)
2 ATP + Reduced-Flavoproteins + 2 Cbi(II) + 4 H+ <=> 2 Triphosphate + 2 Adenosyl cobinamide + Oxidized-Flavoproteins (rxn42230; conditional)
  requires: Cob(I)alamin adenosyltransferase (EC 2.5.1.17) OR ATP:Cob(I)alamin adenosyltransferase (EC 2.5.1.17) OR ATP:Cob(I)alamin adenosyltransferase (EC 2.5.1.17), glycolate utilization OR ATP:Cob(I)alamin adenosyltransferase (EC 2.5.1.17), ethanolamine utilization OR ATP:Cob(I)alamin adenosyltransferase (EC 2.5.1.17), cobalamin synthesis OR Cob(I)alamin adenosyltransferase-like protein
H2O + O2 + D-Lysine => NH3 + H2O2 + 2-Oxo-6-aminocaproate (rxn42530; conditional)
  requires: D-amino-acid oxidase (EC 1.4.3.3)
ATP + Mevalonic acid <=> ADP + H+ + (R)-mevalonate 3-phosphate (rxn43975; conditional)
  requires: Mevalonate-3-kinase (EC 2.7.1.185)
CTP + 2,3-Bis-(O-phytanyl)-sn-glycerol 1-phosphate <=> PPi + CDP-2,3-bis-O-(phytanyl)-sn-glycerol (rxn44084; conditional)
  requires: CDP-2,3-bis-(O-geranylgeranyl)-sn-glycerol synthase (EC 2.7.7.67)
2 S-Adenosyl-L-methionine + 6-hydroxymethyl dihydropterin + 2 5,10-Methylenetetrahydromethanopterin + Donor-H2 + 2 Lact-Coa <=> 2 L-Methionine + 2 5'-Deoxyadenosine + 2 7,8-Dihydromethanopterin + Acceptor + 2 Inactive-lactyl-Coa-dehydratases + 2-amino-6-[1-hydroxyethyl]-7-methyl-7,8-dihydropterin (rxn44185; gapfilling)
2 ADP + 2 Phosphate + Divinyl chlorophyllide a + 2 Oxidizedferredoxin <=> 2 H2O + 2 ATP + Divinylprotochlorophyllide + 2 Reducedferredoxin (rxn45223; conditional)
  requires: Light-independent protochlorophyllide reductase iron-sulfur ATP-binding protein ChlL (EC 1.3.7.7) AND Light-independent protochlorophyllide reductase subunit B (EC 1.3.7.7) AND Light-independent protochlorophyllide reductase subunit N (EC 1.3.7.7)
16 Oxidized-ferredoxins + 2,3-Bis-(O-phytanyl)-sn-glycerol 1-phosphate <=> 15 H+ + 2,3-Bis-O-(geranylgeranyl)glycerol 1-phosphate + 16 Reduced-ferredoxins (rxn45744; conditional)
  requires: Digeranylgeranylglycerophospholipid reductase
H2O + (8S)-3',8-cyclo-7,8-dihydroguanosine 5'-triphosphate <=> PPi + Precursor Z (rxn45996; conditional)
  requires: Cyclic pyranopterin monophosphate synthase (EC 4.6.1.17) OR Molybdenum cofactor biosynthesis protein MoaC
4-(beta-D-ribofuranosyl)-N-succinylaminobenzene 5'-phosphate <=> Fumarate + 4-(beta-D-ribofuranosyl)aminobenzene-5'-phosphate (rxn46469; conditional)
  requires: Adenylosuccinate lyase (EC 4.3.2.2)
NADP + Divinyl chlorophyllide a <=> NADPH + H+ + Divinylprotochlorophyllide + hn (rxn46549; conditional)
  requires: Light-dependent protochlorophyllide reductase (EC 1.3.1.33)
2 GTP => PPi + H+ + GppppG (rxn00009; conditional)
2 Sucrose <=> D-Glucose + 1F-beta-D-Fructosylsucrose (rxn00012; conditional)
2 H+ + 2 Glucose-1-phosphate <=> D-Glucose + D-glucose-1,6-biphosphate (rxn00013; conditional)
H2O2 + 2 H+ + 2 Cytochrome c2+ <=> 2 H2O + 2 Cytochrome c3+ (rxn00014; conditional)
  requires: Cytochrome C551 peroxidase (EC 1.11.1.5)
2 NAD + 2 Hydroxylamine <=> 2 NADH + 2 H+ + Hyponitrite (rxn00017; conditional)
2 Cytochrome c3+ + 2 H2S2O3 <=> 2 H+ + 2 Cytochrome c2+ + Tetrathionate (rxn00023; conditional)
O2 + 2 H+ + 2 6-Hydroxynicotinate => 2 CO2 + 2 2,5-Dihydroxypyridine (rxn00037; gapfilling)
2 beta-Glucogallin <=> D-Glucose + 1-O,6-O-Digalloyl-beta-D-glucose (rxn00039; conditional)
O2 + 2 Catechol => 2 H2O + 2 1,2-Benzoquinone (rxn00043; conditional)
H2O + N-(6-Aminohexanoyl)-6-aminohexanoate <=> 2 Epsilcapramine (rxn00044; conditional)
3 O2 + 4 Catechol => 6 H2O + 2 Dibenzo[1,4]dioxin-2,3-dione (rxn00057; conditional)
NAD + H+ + 2 Fe+2 <=> NADH + 2 Fe+3 (rxn00068; conditional)
H2O + Triphosphate => Phosphate + PPi + 2 H+ (rxn00106; conditional)
  requires: Inorganic triphosphatase (EC 3.6.1.25)
H2O + Phosphoenolpyruvate => Phosphate + Pyruvate (rxn00153; conditional)
NAD + CoA + Pyruvate <=> NADH + CO2 + Acetyl-CoA (rxn00154; conditional)
  requires: Pyruvate dehydrogenase E1 component alpha subunit (EC 1.2.4.1) AND Pyruvate dehydrogenase E1 component (EC 1.2.4.1) AND Dihydrolipoamide dehydrogenase (EC 1.8.1.4) AND Pyruvate dehydrogenase E1 component beta subunit (EC 1.2.4.1) AND Dihydrolipoamide dehydrogenase of pyruvate dehydrogenase complex (EC 1.8.1.4) AND Dihydrolipoamide acetyltransferase component of pyruvate dehydrogenase complex (EC 2.3.1.12)
NADP + CoA + Pyruvate <=> NADPH + CO2 + Acetyl-CoA (rxn00155; conditional)
ATP + L-Glutamate + H+ => ADP + alpha-D-Glutamyl phosphate (rxn00180; gapfilling)
ATP + L-Glutamate + H+ => ADP + L-Glutamyl 1-phosphate (rxn00181; conditional)
H2O + O2 + L-Glutamate => NH3 + 2-Oxoglutarate + H2O2 (rxn00185; conditional)
NADP + CoA + 2-Oxoglutarate <=> NADPH + CO2 + Succinyl-CoA (rxn00197; conditional)
2-Oxoglutarate + H+ => CO2 + 4-Oxobutanoate (rxn00203; conditional)
H2O + O2 + CO => CO2 + H2O2 + H+ (rxn00207; conditional)
NAD + D-Glucose <=> NADH + H+ + Gluconolactone (rxn00217; conditional)
NADP + D-Glucose <=> NADPH + H+ + D-Glucono-1,4-lactone (rxn00218; conditional)
O2 + D-Glucose => H2O2 + 2-Dehydro-D-glucose (rxn00219; conditional)
H2O + D-glucose-6-phosphate => Phosphate + D-Glucose (rxn00220; conditional)
H2O + 6-Acetyl-D-glucose <=> D-Glucose + Acetate + H+ (rxn00235; conditional)
H2O + Oxaloacetate <=> Acetate + H+ + Oxalate (rxn00244; conditional)
Oxaloacetate <=> enol-Oxaloacetate (rxn00266; conditional)
Acetyl-CoA + Glycine => CoA + 2-Amino-acetoacetate (rxn00273; gapfilling)
Oxaloacetate + Glycine <=> Glyoxalate + L-Aspartate (rxn00276; conditional)
Acetyl-CoA + L-Alanine => CoA + 2-Amino-4-oxopentanoate (rxn00281; gapfilling)
NAD + Succinate <=> NADH + H+ + Fumarate (rxn00284; conditional)
H2O + Succinyl-CoA => CoA + Succinate + H+ (rxn00287; conditional)
NAD + L-Lysine <=> NADH + NH3 + 2 H+ + delta1-Piperideine-2-carboxylate (rxn00308; conditional)
Pyruvate + L-Lysine <=> L-Alanine + 2-Aminoadipate 6-semialdehyde (rxn00315; conditional)
  requires: lysine---pyruvate 6-transaminase (EC 2.6.1.71)
2-Oxoglutarate + L-Lysine <=> L-Glutamate + 2-Aminoadipate 6-semialdehyde (rxn00317; conditional)
L-Lysine <=> NH3 + L-Pipecolate (rxn00319; gapfilling)
H2O + L-Lysine 1,6-lactam <=> L-Lysine (rxn00323; conditional)
ATP + NH3 + L-Aspartate => ADP + Phosphate + H+ + L-Asparagine (rxn00339; conditional)
UDP-N-acetylglucosamine + UDP-galactose <=> H+ + UMP + UDP-N-acetyl-6-(D-galactose-1-phospho)-D-glucosamine (rxn00357; conditional)
Glucose-1-phosphate + Riboflavin <=> D-Glucose + FMN (rxn00393; conditional)
NAD + L-Arginine <=> H+ + Nicotinamide + N(omega)-(ADP-D-ribosyl)-L-arginine (rxn00397; gapfilling)
H2O + O2 + L-Arginine => NH3 + H2O2 + 2-Oxoarginine (rxn00398; gapfilling)
Pyruvate + CTP => Phosphoenolpyruvate + H+ + CDP (rxn00411; conditional)
  requires: Pyruvate kinase (EC 2.7.1.40)
ATP + L-Serine => PPi + (L-Seryl)adenylate (rxn00418; gapfilling)
  requires: Enterobactin synthetase component F (EC 2.7.7.-) OR Enterobactin synthetase component F, serine activating enzyme (EC 2.7.7.-)
H2O + NAD + L-Serine <=> NADH + NH3 + H+ + Hydroxypyruvate (rxn00419; conditional)
PPi + L-Serine <=> Phosphate + H+ + phosphoserine (rxn00421; conditional)
H2O2 + Methanol <=> 2 H2O + Formaldehyde (rxn00427; conditional)
2-Oxoglutarate + TPP + H+ => CO2 + Succinatesemialdehyde-thiamindiphosphateanion (rxn00442; gapfilling)
S-Adenosyl-L-methionine + L-Methionine <=> S-Adenosyl-homocysteine + S-Methyl-L-methionine (rxn00451; conditional)
MTTL + O-Acetyl-L-homoserine <=> Acetate + L-Methionine + H+ (rxn00453; conditional)
Glyoxalate + L-Methionine <=> Glycine + 4-methylthio 2-oxobutyrate (rxn00454; conditional)
L-Methionine <=> D-Methionine (rxn00457; conditional)
L-Methionine + H+ => CO2 + 3-Methylthiopropanamine (rxn00458; conditional)
Pyruvate + UTP => UDP + Phosphoenolpyruvate + H+ (rxn00460; conditional)
  requires: Pyruvate kinase (EC 2.7.1.40)
Ornithine + 2 Benzoyl-CoA => 2 CoA + 2 H+ + L-Ornithuric acid (rxn00464; conditional)
2-Oxoglutarate + Ornithine <=> H2O + L-Glutamate + H+ + 3,4-Dihydro-2H-Pyrrole-2-carboxylate (rxn00468; conditional)
H2O + NAD + L-Tryptophan <=> NADH + NH3 + H+ + Indolepyruvate (rxn00475; conditional)
H2O + NADP + L-Tryptophan <=> NADPH + NH3 + H+ + Indolepyruvate (rxn00476; conditional)
S-Adenosyl-L-methionine + L-Tryptophan <=> S-Adenosyl-homocysteine + H+ + Abrine (rxn00482; gapfilling)
ATP + L-Phenylalanine => PPi + 2 H+ + N-Adenylyl-L-phenylalanine (rxn00486; conditional)
L-Aspartate + Phenylpyruvate <=> Oxaloacetate + L-Phenylalanine (rxn00494; conditional)
Pyruvate + ITP <=> Phosphoenolpyruvate + H+ + IDP (rxn00517; conditional)
D-Glucose + ITP <=> H+ + D-glucose-6-phosphate + IDP (rxn00518; conditional)
ATP + L-Arginine + L-Tyrosine => PPi + AMP + 2 H+ + Kyotorphin (rxn00528; conditional)
CTP + D-fructose-6-phosphate => H+ + CDP + D-fructose-1,6-bisphosphate (rxn00554; conditional)
UTP + D-fructose-6-phosphate => UDP + H+ + D-fructose-1,6-bisphosphate (rxn00556; conditional)
ITP + D-fructose-6-phosphate <=> H+ + IDP + D-fructose-1,6-bisphosphate (rxn00557; conditional)
O2 + Hydroxylamine => H2O + H+ + Nitrite (rxn00570; conditional)
H2O + O2 + Nitroethane => H2O2 + H+ + Acetaldehyde + Nitrite (rxn00573; conditional)
UDP-galactose + Sucrose <=> UDP + Planteose (rxn00581; conditional)
Sucrose <=> Palatinose (rxn00582; conditional)
NAD + 1,2-Dihydroxycyclohexa-3,5-diene-1-carboxylate => NADH + CO2 + Catechol (rxn00591; gapfilling)
S-Adenosyl-L-methionine + Catechol <=> S-Adenosyl-homocysteine + H+ + Guaiacol (rxn00596; conditional)
Glycine + Succinyl-CoA => CoA + 2-Amino-3-oxoadipate (rxn00600; gapfilling)
NADP + Sorbitol 6-phosphate <=> NADPH + H+ + D-glucose-6-phosphate (rxn00603; conditional)
NADP + Glycerol-3-phosphate <=> NADPH + H+ + Glyceraldehyde3-phosphate (rxn00613; conditional)
D-Glucose + Glycerol-3-phosphate <=> D-glucose-6-phosphate + Glycerol (rxn00617; conditional)
UDP-galactose + H+ + Glycerol-3-phosphate <=> UDP + 2-(alpha-D-Galactosyl)-sn-glycerol 3-phosphate (rxn00618; conditional)
UDP-galactose + H+ + Glycerol-3-phosphate <=> UDP + alpha-D-Galactosyl-(1,1')-sn-glycerol 3-phosphate (rxn00619; conditional)
NADP + D-Fructose <=> NADPH + H+ + 5-Dehydro-D-fructose (rxn00631; conditional)
D-Glucose + D-Fructose <=> Gluconolactone + Sorbitol (rxn00633; conditional)
ITP + D-Fructose <=> H+ + D-fructose-6-phosphate + IDP (rxn00635; conditional)
H2O + 2 Glucose-1-phosphate => 2 Phosphate + Maltose (rxn00703; conditional)
O2 + Hydrouracil => H2O2 + Uracil (rxn00718; conditional)
Malonyl-CoA + Anthranilate => CoA + N-Malonylanthranilate (rxn00730; conditional)
H+ + Anthranilate => CO2 + Aniline (rxn00731; conditional)
0.5 O2 + Phosphate + H+ + 2-Oxobutyrate => H2O + CO2 + Propionyl phosphate (rxn00734; gapfilling)
3-phosphoadenylylsulfate + Choline <=> Adenosine 3-5-bisphosphate + H+ + Choline sulfate (rxn00755; conditional)
PPi + Glycerol <=> Phosphate + H+ + Glycerol-3-phosphate (rxn00767; conditional)
ATP + H+ + ribose-5-phosphate => ADP + Ribose 1,5-bisphosphate (rxn00771; conditional)
ADP + ribose-5-phosphate => Phosphate + ADPribose (rxn00773; conditional)
ATP + CoA + BIOT => PPi + AMP + Biotinyl-CoA (rxn00793; conditional)
2 S + Dethiobiotin <=> H+ + BIOT + H2S (rxn00796; gapfilling)
D-Ribose <=> D-Ribulose (rxn00798; conditional)
Acetyl-CoA + L-Leucine => CoA + H+ + N-Acetyl-L-leucine (rxn00805; conditional)
O2 + Galactose => H2O2 + D-galacto-Hexodialdose (rxn00815; conditional)
D-Glucose + dATP <=> H+ + D-glucose-6-phosphate + dADP (rxn00841; conditional)
D-Fructose + dATP <=> H+ + D-fructose-6-phosphate + dADP (rxn00842; conditional)
NADPH + O2 + H+ + Methane => H2O + NADP + Methanol (rxn00844; conditional)
  requires: Methane monooxygenase component A alpha chain (EC 1.14.13.25) AND Methane monooxygenase component C (EC 1.14.13.25) AND Methane monooxygenase component A beta chain (EC 1.14.13.25)
L-Glutamine + D-Alanine <=> NH3 + gamma-L-Glutamyl-D-alanine (rxn00850; conditional)
Acetyl-CoA + L-Histidine => CoA + H+ + N-Acetyl-L-histidine (rxn00861; conditional)
Isobutyryl-CoA <=> Butyryl-CoA (rxn00877; conditional)
S-Adenosyl-L-methionine + L-Inositol <=> S-Adenosyl-homocysteine + H+ + 4-O-Methyl-myo-inositol (rxn00886; conditional)
S-Adenosyl-L-methionine + L-Inositol <=> S-Adenosyl-homocysteine + H+ + 6-O-Methyl-myo-inositol (rxn00887; gapfilling)
H2O + NAD + N-Acetyl-D-glucosamine <=> NADH + 2 H+ + N-Acetyl-D-glucosaminate (rxn00893; conditional)
H2O + O2 + N-Acetyl-D-glucosamine => H2O2 + H+ + N-Acetyl-D-glucosaminate (rxn00894; conditional)
UDP-galactose + N-Acetyl-D-glucosamine <=> UDP + N-Acetyllactosamine (rxn00896; conditional)
NAD + CoA + 3-Methyl-2-oxobutanoate <=> NADH + CO2 + Isobutyryl-CoA (rxn00899; conditional)
2-Dehydropantoate <=> Formaldehyde + 3-Methyl-2-oxobutanoate (rxn00905; conditional)
5-10-Methylenetetrahydrofolate + FADH2 <=> FAD + H+ + 5-Methyltetrahydrofolate (rxn00909; gapfilling)
S-Adenosyl-L-methionine + Phenol <=> S-Adenosyl-homocysteine + H+ + Anisole (rxn00922; conditional)
UDP-glucose + Phenol <=> UDP + Aryl beta-D-glucoside (rxn00923; conditional)
H2O + Arylsulfate <=> Sulfate + H+ + Phenol (rxn00925; conditional)
NAD + CoA + Hexadecanal <=> NADH + H+ + Palmitoyl-CoA (rxn00944; conditional)
Acetyl-CoA + H+ + Citrate <=> Acetate + (3S)-Citryl-CoA (rxn00972; conditional)
ITP + D-Mannose <=> H+ + IDP + D-mannose-6-phosphate (rxn00976; conditional)